Metabolic reconstruction of Db
Genome sequence of Desulfobacterium autotrophicum HRM2, a marine sulfate reducer oxidizing organic carbon completely to carbon dioxide. Axel W Strittmatter, et al. Environ Microbiol. 2009 May;11(5):1038-1055. PMC2702500, Fig. 1

Metabolic reconstruction of Db. autotrophicum HRM2 based on known growth substrates and metabolic capacities. Complete oxidation of organic substrates and CO2 fixation under autotrophic growth conditions proceeds via the Wood–Ljungdahl pathway (blue box). The sulfate reduction is given in a dark red box, heterodisulfide reduction is given in a dark orange box and electron transfer from Qmo to sulfate reduction is given in an orange box. All selenium-dependent proteins are marked by dark grey backgrounds and an asterisk (*). The cytoplasmic membrane is given in light grey. Arrows indicate metabolic flows; dashed lines indicate assumed or putative electron flows. For reasons of simplicity, cytochromes, multihaem proteins and the following proteins with one or more paralogues are displayed only once in the figure: Acs, CysAW, EtfAB, FdhAB, GlpAB, HdrA, HdrL, MvhD, PorABC, RnfA–E, Sat, Suc, SulP, TmcBCA. Abbreviations are: CM, cytoplasmic membrane; OM, outer membrane; Acs/CODH, acetyl-CoA synthase/CO dehydrogenase; Acs, acetyl-CoA synthetase; AcsF, CODH maturation factor; Adh, aldehyde dehydrogenase; AMP/ADP/ATP, adenosine-monophosphate/-diphosphate/-triphosphate; AprAB, adenylylsulfate reductase; AtpA–I, ATP synthase F0/F1; Cit, citrate synthase; CO2, carbon dioxide; Cdh1/2, carbon monoxide dehydrogenase; CdhA–E, bifunctional acetyl-CoA synthetase/carbon monoxide dehydrogenase; DctPQM, TRAP-type C4-dicarboxylate transporter; DsrABC, dissimilatory sulfite reductase complex; EtfABox/EtfABred, electron transfer flavoprotein, oxidized and reduced form; FabGH, 3-oxoacyl-acyl carrier synthase/reductase; FadDBA, long-chain fatty acid-CoA ligase; FdhABCD, formate dehydrogenase; Fdox/Fdred, ferredoxin, oxidized and reduced form; FdrABC, fumarate reductase; Fhs, formate-tetrahydrofolate ligase; Fdx, ferredoxin, 4Fe-4S cluster; Fhs, formate-tetrahydrofolate ligase; FolD, methylenetetrahydrofolate dehydrogenase; FumAC, fumarate hydratase; GlpAB, glycerol-3-phosphate dehydrogenase; HdrADFL, heterodisulfide reductase; HmeCDEP, Hdr-like menaquinol-oxidizing complex; HydA, [Fe]-only fusion hydrogenase; HyfBCDEFGI, hydrogenase Hyf homologue; HynAB, periplasmic [Ni/Fe] hydrogenase; HysAB, periplasmic [Ni/Fe/Se] hydrogenase; Idh, isocitrate dehydrogenase; LdhAB, lactate dehydrogenase; LldP, l-lactate permease; Mae, malic enzyme; MetF-ABC, methylenetetrahydrofolate reductase; MQ/MQ-H2, menaquinone pool, oxidized and reduced form; MvhADG, methylviologen non-reducing hydrogenase; NAD+, NADH/H+, nicotinamide-adenine dinucleotide, oxidized and reduced form; NADP+, NADPH/H+, nicotinamide-adenine dinucleotide phosphate, oxidized and reduced form; NqrA–F, Na+-translocating NADH-quinone reductase; PccB, propionyl-CoA carboxylase; Pfl, pyruvate formate lyase; PorABC, pyruvate:ferredoxin oxidoreductase; PPi, pyrophosphate; QmoABC, quinone-interacting membrane-bound oxidoreductase complex; RnfA–E, electron transport complex protein; Sat, sulfate adenylyl transferase; Sbm, methylmalonyl-CoA mutase; SdhABC, succinate dehydrogenase/fumarate reductase; SseA, thiosulfate sulfur transferase; SucCD, succinyl-CoA synthetase; SulP, high-affinity H+/SO42− symporter; TmcABC, acidic type II cytochrome complex; Tst, thiosulfate sulfur transferase; X/XH2, unknown carrier of reducing equivalent, oxidized and reduced form.

Automatic matches of the figure's words to Homo sapiens gene names (unchecked): LDHA, SUCO, AR, C2, FH, TRA
